polyphosphate 2-kinase (IPK1, UniProt Q93YN9)

Organism: Arabidopsis thaliana
Cofactors: Zinc
EC: 2.7.1.158

Function:
Polyphosphate 2-kinase is an enzyme in the cytosol that catalyzes a reaction in the phytate biosynthesis pathway whereby D-myo-inositol 1,3,4,5,6-pentakisphosphate is converted into phytate. It requires zinc ion as a cofactor.

Reactions catalysed:
Inositol 1,3,4,5,6-pentakisphosphate + Adenosine triphosphate => Myo-inositol hexakisphosphate + Adenosine diphosphate + Hydrogen Ion